3-Hydroxyquinine (cpd04547) in ModelSEED biochemistry

formula C20H25N2O3, charge 1, mass 341.0; SMILES C=C[C@@]1(O)C[NH+]2CC[C@H]1C[C@H]2[C@H](O)c1ccnc2ccc(OC)cc12; InChIKey BSRUJCFCZKMFMB-YGHPHNMRSA-O

Synonyms: (8alpha,9R)-3,9-dihydroxy-6'-methoxycinchonan-1-ium; 3-hydroxyquininium cation; 3-hydroxyquininium(1+)

KEGG C07344; MetaCyc 3-HYDROXYQUININE; ChEBI 58234

Formed in:
- NADPH + O2 + H+ + Quinine => H2O + NADP + 3-Hydroxyquinine (rxn03992, EC 1.14.13.67)
- O2 + Quinine + reduced [NADPH--hemoprotein reductase] <=> H2O + H+ + 3-Hydroxyquinine + oxidized [NADPH--hemoprotein reductase] (rxn49330)